Pathway figure: Chaperone networks: Tipping the balance in protein folding diseases
Paper: Chaperone networks: Tipping the balance in protein folding diseases. Cindy Voisine, et al. Neurobiol Dis. ;40(1):12-20. PMC3429345, F1

Caption: Chaperones guide the protein fold starting with the initial steps of protein synthesis. As a nascent chain exits the ribosome channel, a series of chaperones bind the extended polypeptide, interacting with the protein throughout its maturation into the native folded state. Chaperone assisted folding involves the core chaperone families, Hsp70, Hsp90 and TRiC. Specific co-chaperones modulate the folding activities of core chaperones depending on substrate and the step in the folding pathway. Additionally, chaperones protect the native fold during denaturing stresses that unfold or damage cellular proteins. Hsp100s and small Hsps prevent protein aggregation and work with chaperones to refold denatured cellular proteins. Specific co-chaperones recognize substrates and cooperate with core chaperones, determining the fate of the damaged protein. The chaperone quality control system directs the protein either for refolding or degradation by the proteasome.
